sonidegib
Homo sapiens, Comparative Toxicogenomics Database, MeSH C561435

Interactions in context:
- GLI2 protein results in decreased susceptibility to sonidegib (PMID 24973920)
- MYCN protein results in decreased susceptibility to sonidegib (PMID 24973920)
- SUFU gene mutant form results in decreased susceptibility to sonidegib (PMID 24973920)

Effects on cell and tissue processes:
- [Carboplatin co-treated with Etoposide co-treated with sonidegib] results in decreased cell population proliferation, in Lung, Cell Line, Tumor (PMID 26683772)
- sonidegib results in decreased cellular metabolic process, in Hep G2 Cells (PMID 36617552)
- sonidegib results in decreased cellular metabolic process, in Hepatocytes, Cell Line, Tumor (PMID 36617552)
